Vinnakota2006_MuscleGlycogenolysis_ModelB (BioModels MODEL1006230053) (part 1 of 2)

Publication: PMID 16617075

This a model from the article:
Dynamics of muscle glycogenolysis modeled with pH time course computation and pH-dependent reaction equilibria and enzyme kinetics.
Vinnakota K, Kemp ML, Kushmerick MJ. Biophys J 2006 Aug 15;91(4):1264-87 16617075 ,
Abstract:
Cellular metabolites are moieties defined by their specific binding constants to H+, Mg2+, and K+ or anions without ligands. As a consequence, every biochemical reaction in the cytoplasm has an associated proton stoichiometry that is generally noninteger- and pH-dependent. Therefore, with metabolic flux, pH is altered in a medium with finite buffer capacity. Apparent equilibrium constants and maximum enzyme velocities, which are functions of pH, are also altered. We augmented an earlier mathematical model of skeletal muscle glycogenolysis with pH-dependent enzyme kinetics and reaction equilibria to compute the time course of pH changes. Analysis shows that kinetics and final equilibrium states of the closed system are highly constrained by the pH-dependent parameters. This kinetic model of glycogenolysis, coupled to creatine kinase and adenylate kinase, simulated published experiments made with a cell-free enzyme mixture to reconstitute the network and to synthesize PCr and lactate in vitro. Using the enzyme kinetic and thermodynamic data in the literature, the simulations required minimal adjustments of parameters to describe the data. These results show that incorporation of appropriate physical chemistry of the reactions with accurate kinetic modeling gives a reasonable simulation of experimental data and is necessary for a physically correct representation of the metabolic network. The approach is general for modeling metabolic networks beyond the specific pathway and conditions presented here.
This model was taken from the CellML repository and automatically converted to SBML.
The original model was: Vinnakota K, Kemp ML, Kushmerick MJ. (2006) - version=1.0
The original CellML model was created by:
Geoffrey Nunns
The University of Auckland


Rules and equations
- d(PCr)/dt = dPCrdt
- d(Cr)/dt = dCrdt
- d(NAD)/dt = dNADdt
- d(NADH)/dt = dNADHdt
- d(ATP)/dt = dATPdt
- d(ADP)/dt = dADPdt
- d(AMP)/dt = dAMPdt
- d(Pi)/dt = dPidt
- d(Gly)/dt = dGlydt
- d(G1P)/dt = dG1Pdt
- d(G6P)/dt = dG6Pdt
- d(F6P)/dt = dF6Pdt
- d(FBP)/dt = dFBPdt
- d(DHAP)/dt = dDHAPdt
- d(G3P)/dt = dG3Pdt
- d(GAP)/dt = dGAPdt
- d(BPG)/dt = dBGPdt
- d(P3G)/dt = dP3Gdt
- d(P2G)/dt = dP2Gdt
- d(PEP)/dt = dPEPdt
- d(PYR)/dt = dPYRdt
- d(LAC)/dt = dLACdt
- d(Mg)/dt = {fixmg * (RHSterm2_mgODE + RHSterm1_mgODE * pHODEterm1) / (1 - RHSterm1_mgODE * pHODEterm2) if time <= 1; otherwise fixmg * RHSterm2_mgODE}
- d(pH_calc)/dt = fixpH * (pHODEterm1 + RHSterm2_mgODE * pHODEterm2) / (1 - RHSterm1_mgODE * pHODEterm2)
- d(protonload)/dt = -protons_consumed
- Par_1 = 5
- Par_2 = 0.4
- Par_3 = 1.7
- Par_4 = 4
- Par_5 = 2 / 1.5
- Par_6 = 4.7
- Par_7 = 1.5
- Par_8 = 2.7
- Par_9 = 1.01
- Par_10 = 2
- Par_11 = 4.6
- Par_12 = 1.5
- Par_13 = 1.5
- Par_14 = 7.4
- Par_15 = 4.4
- Par_16 = 0.00266055
- Par_17 = 2
- Par_18 = 1.75052
- Par_19 = 4.8
- Par_20 = 6.3
- Par_21 = 3
- Par_22 = 8.8
- Par_23 = 4.8
- Par_24 = 1.19
- Par_25 = 5.6
- Par_26 = 1.8
- Par_27 = 2
- Par_28 = 8
- Par_29 = 2.5
- Par_30 = 4.02
- Par_31 = 4.02
- Par_32 = 2.7
- Par_33 = 2.7
- Par_34 = 8.7
- Par_35 = 6
- Par_36 = 1
- Par_37 = 1
- Par_38 = 13
- Par_39 = 0.0106591
- Par_40 = 5
- Par_41 = 2
- Par_42 = 1
- Par_43 = 12
- Par_44 = 3.2
- Par_45 = 6.1
- Par_46 = 8.25
- Par_47 = 1.8
- Par_48 = 1.2
- Par_49 = 2.2
- Par_50 = 8
- Par_51 = 1.265
- Par_52 = 2.5
- Par_53 = 9
- Par_54 = 2.9
- Par_55 = 8
- Par_56 = 3.3
- Par_57 = 1.12
- Par_58 = 2
- Par_59 = 8
- Par_60 = 1.2
- Par_61 = 3.5
- Par_62 = 1.12
- Par_63 = 2
- Par_64 = 1.4
- Par_65 = 1.92
- Par_66 = 1
- Par_67 = 3.7
- Par_68 = 1.44
- Par_69 = 8
- Par_70 = 3
- Par_71 = 7.05
- Par_72 = 1.13
- Par_73 = 1.92
- Par_74 = 3.35
- Par_75 = 2
- Par_76 = 1.7
- Par_77 = 8.49
- Par_78 = 5
- Par_79 = 1.11
- Par_80 = 3.5
- Par_81 = 1.35
- Par_82 = 3.9
- Par_83 = 3.8
- Par_84 = 8.8
- Par_85 = 3.2
- Par_86 = 2.7
- Par_87 = 3.5
- Par_88 = 0
- Par_89 = 1
- Par_90 = 1
- Par_91 = 1.5
- Par_92 = 2.5
- Par_93 = 1
- Par_94 = 303.15
- Par_95 = 0.005
- Par_96 = 0.08
- Par_97 = 1
- Par_98 = 7.4
- Par_99 = 1
- Par_100 = 29
- T = Par_94
- I = Par_90
- addbuffer = Par_97
- pHstat = Par_98
- pH_cy = {pH_calc if time <= 1 or time > 1 and addbuffer = 0; otherwise pHstat}
- mgT = Par_95
- k = Par_96
- c0 = 1
- RT2dadT = 1.4775
- B = 1.6
- Icorr = RT2dadT * sqrt(I) / (1 + B * sqrt(I))
- I1 = 0.1
- alphadebye = 1.17582
- IcorrpKa = 1 * alphadebye * (sqrt(I1) / (1 + B * sqrt(I1)) - sqrt(I) / (1 + B * sqrt(I))) / ln(10)
- TcorrpKa = (1 / T - 1 / T1) / (ln(10) * R)
- RTalpha = 2.91482
- IcorrdeltaGpof = RTalpha * sqrt(I) / (1 + B * sqrt(I))
- pKak_Pi = 0.5
- deltaH1o_Pi = 3
- deltaHmgo_Pi = -2.9
- deltaH1_Pi = deltaH1o_Pi + Icorr * (2^2 + 1^2 - 1^2)
- deltaHmg_Pi = deltaHmgo_Pi + Icorr * (2^2 + 2^2 - 0^2)
- pKa1_Pi = 6.75 + IcorrpKa / 1 * (2^2 + 1^2 - 1^2) + TcorrpKa * deltaH1_Pi
- pKamg_Pi = 1.65 + IcorrpKa / 1 * (2^2 + 1^2 - 1^2) + TcorrpKa * deltaHmg_Pi
- P_Pi = 1 + 10^(-pH_cy + pKa1_Pi) + Mg / c0 * 10^pKamg_Pi + k / c0 * 10^pKak_Pi
- HPi2 = 1 / P_Pi
- H2Pi1 = 10^(-pH_cy + pKa1_Pi) * HPi2
- kPi = k / c0 * 10^pKak_Pi * HPi2
- mgPi = Mg / c0 * 10^pKamg_Pi * HPi2
- Navg_Pi = 1 * H2Pi1
- dNavgPidH = 10^pKa1_Pi * (P_Pi - 10^(-pH_cy + pKa1_Pi)) / (c0 * P_Pi^2)
- dNavgPidmg = (-10^(-pH_cy)) / c0 * 10^(pKa1_Pi + pKamg_Pi) / P_Pi^2
- dmgPidmg = (P_Pi * 10^pKamg_Pi / c0 - Mg / c0 * 10^(2 * pKamg_Pi) / c0) / P_Pi^2
- dmgPidpH = Mg / c0 * 10^(-pH_cy + pKa1_Pi + pKamg_Pi) * ln(10) / P_Pi^2
- NH_HPi2 = 1
- deltaGof_HPi2 = -1096.1
- deltaGpof_HPi2 = deltaGof_HPi2 + NH_HPi2 * ln(10) * R * T * pH_cy - IcorrdeltaGpof * (4 - NH_HPi2)
- deltaH1o_ATP = -5
- deltaHmgo_ATP = -18
- deltaHko_ATP = -1
- deltaH1_ATP = deltaH1o_ATP + Icorr * (4^2 + 1^2 - 3^2)
- deltaHmg_ATP = deltaHmgo_ATP + Icorr * (4^2 + 2^2 - 2^2)
- deltaHk_ATP = deltaHko_ATP + Icorr * (4^2 + 1^2 - 3^2)
- pKa1_ATP = 6.48 + IcorrpKa / 1 * (4^2 + 1^2 - 3^2) + TcorrpKa * deltaH1_ATP
- pKamg_ATP = 4.19 + IcorrpKa / 1 * (4^2 + 2^2 - 2^2) + TcorrpKa * deltaHmg_ATP
- pKak_ATP = 1.17 + IcorrpKa / 1 * (4^2 + 1^2 - 3^2) + TcorrpKa * deltaHk_ATP
- P_ATP = 1 + 10^(-pH_cy + pKa1_ATP) + Mg / c0 * 10^pKamg_ATP + k / c0 * 10^pKak_ATP
- ATP4 = 1 / P_ATP
- HATP3 = 10^(-pH_cy + pKa1_ATP) * ATP4
- mgATP2 = Mg / c0 * 10^pKamg_ATP * ATP4
- kATP = k / c0 * 10^pKak_ATP * ATP4
- Navg_ATP = 0 * ATP4 + 1 * HATP3 + 0 * mgATP2 + 0 * kATP
- dNavgATPdH = 10^pKa1_ATP * (P_ATP - 10^(-pH_cy + pKa1_ATP)) / (c0 * P_ATP^2)
- dNavgATPdmg = (-10^(-pH_cy)) / c0 * 10^(pKa1_ATP + pKamg_ATP) / P_ATP^2
- dmgATP2dmg = (P_ATP * 10^pKamg_ATP / c0 - Mg / c0 * 10^(2 * pKamg_ATP) / c0) / P_ATP^2
- dmgATP2dpH = Mg / c0 * 10^(-pH_cy + pKa1_ATP + pKamg_ATP) * ln(10) / P_ATP^2
- NH_ATP4 = 12
- deltaGof_ATP4 = -2768.1
- deltaGpof_ATP4 = deltaGof_ATP4 + NH_ATP4 * R * T * ln(10) * pH_cy - IcorrdeltaGpof * (16 - NH_ATP4)
- pKak_ADP = 1
- deltaH1o_ADP = -3
- deltaHmgo_ADP = -15
- deltaH1_ADP = deltaH1o_ADP + Icorr * (3^2 + 1^2 - 2^2)
- deltaHmg_ADP = deltaHmgo_ADP + Icorr * (3^2 + 2^2 - 1^2)
- pKa1_ADP = 6.38 + IcorrpKa / 1 * (3^2 + 1^2 - 2^2) + TcorrpKa * deltaH1_ADP
- pKamg_ADP = 3.25 + IcorrpKa / 1 * (3^2 + 2^2 - 1^2) + TcorrpKa * deltaHmg_ADP
- P_ADP = 1 + 10^(-pH_cy + pKa1_ADP) + Mg / c0 * 10^pKamg_ADP + k / c0 * 10^pKak_ADP
- ADP3 = 1 / P_ADP
- HADP2 = 10^(-pH_cy + pKa1_ADP) * ADP3
- mgADP = ADP3 * Mg / c0 * 10^pKamg_ADP
- kADP = ADP3 * k / c0 * 10^pKak_ADP
- Navg_ADP = 0 * ADP3 + 1 * HADP2 + 0 * mgADP + 0 * kADP
- dNavgADPdH = 10^pKa1_ADP * (P_ADP - 10^(-pH_cy + pKa1_ADP)) / (c0 * P_ADP^2)
- dNavgADPdmg = (-10^(-pH_cy)) / c0 * 10^(pKa1_ADP + pKamg_ADP) / P_ADP^2
- dmgADPdmg = (P_ADP * 10^pKamg_ADP / c0 - Mg / c0 * 10^(2 * pKamg_ADP) / c0) / P_ADP^2
- dmgADPdpH = Mg / c0 * 10^(-pH_cy + pKa1_ADP + pKamg_ADP) * ln(10) / P_ADP^2
- NH_ADP3 = 12
- deltaGof_ADP3 = -1906.13
- deltaGpof_ADP3 = deltaGof_ADP3 + NH_ADP3 * R * T * ln(10) * pH_cy - IcorrdeltaGpof * (9 - NH_ADP3)
- deltaH1o_AMP = -3
- deltaHmgo_AMP = -7.5
- deltaH1_AMP = deltaH1o_AMP + Icorr * (2^2 + 1^2 - 1^2)
- deltaHmg_AMP = deltaHmgo_AMP + Icorr * (2^2 + 2^2 - 0^2)
- pKa1_AMP = 6.29 + IcorrpKa / 1 * (2^2 + 1^2 - 1^2) + TcorrpKa * deltaH1_AMP
- pKamg_AMP = 1.92 + IcorrpKa / 1 * (2^2 + 2^2 - 0^2) + TcorrpKa * deltaHmg_AMP
- P_AMP = 1 + 10^(pKa1_AMP - pH_cy) + Mg / c0 * 10^pKamg_AMP
- AMP2 = 1 / P_AMP
- HAMP1 = AMP2 * 10^(pKa1_AMP - pH_cy)
- mgAMP = Mg / c0 * 10^pKamg_AMP * AMP2
- Navg_AMP = 0 * AMP2 + HAMP1 + 0 * mgAMP
- dNavgAMPdH = 10^pKa1_AMP * (P_AMP - 10^(-pH_cy + pKa1_AMP)) / (c0 * P_AMP^2)
- dNavgAMPdmg = (-10^(-pH_cy)) / c0 * 10^(pKa1_AMP + pKamg_AMP) / P_AMP^2
- dmgAMPdmg = (P_AMP * 10^pKamg_AMP / c0 - Mg / c0 * 10^(2 * pKamg_AMP) / c0) / P_AMP^2
- dmgAMPdpH = Mg / c0 * 10^(-pH_cy + pKa1_AMP + pKamg_AMP) * ln(10) / P_AMP^2
- NH_AMP2 = 12
- deltaGof_AMP2 = -1040.45
- deltaGpof_AMP2 = deltaGof_AMP2 + NH_AMP2 * ln(10) * R * T * pH_cy - IcorrdeltaGpof * (4 - NH_AMP2)
- pKak_PCR = 0.31
- deltaH1o_PCR = 2.66
- deltaHmgo_PCR = 8.19
- deltaH1_PCR = deltaH1o_PCR + Icorr * (2^2 + 1^2 - 1^2)
- deltaHmg_PCR = deltaHmgo_PCR + Icorr * (2^2 + 2^2 - 0^2)
- pKa1_PCR = 4.5 + IcorrpKa / 1 * (2^2 + 1^2 - 1^2) + TcorrpKa * deltaH1_PCR
- pKamg_PCR = 1.6 + IcorrpKa / 1 * (2^2 + 2^2 - 0^2) + TcorrpKa * deltaHmg_PCR
- P_PCR = 1 + 10^(-pH_cy + pKa1_PCR) + Mg / c0 * 10^pKamg_PCR + k / c0 * 10^pKak_PCR
- HPCR = 1 / P_PCR
- H2PCR = 10^(-pH_cy + pKa1_PCR) * HPCR
- kPCR = k / c0 * 10^pKak_PCR * HPCR
- mgPCR = Mg / c0 * 10^pKamg_PCR * HPCR
- Navg_PCR = H2PCR
- dNavgPCRdH = 10^pKa1_PCR * (P_PCR - 10^(-pH_cy + pKa1_PCR)) / (c0 * P_PCR^2)
- dNavgPCRdmg = (-10^(-pH_cy)) / c0 * 10^(pKa1_PCR + pKamg_PCR) / P_PCR^2
- dmgPCRdmg = (P_PCR * 10^pKamg_PCR / c0 - Mg / c0 * 10^(2 * pKamg_PCR) / c0) / P_PCR^2
- dmgPCRdpH = Mg / c0 * 10^(-pH_cy + pKa1_PCR + pKamg_PCR) * ln(10) / P_PCR^2
- NH_HPCR = 8
- pKa1_CR = 2.3
- P_CR = 1 + 10^(-pH_cy + pKa1_CR)
- HCR = 1 / P_CR
- H2CR = HCR * 10^(-pH_cy + pKa1_CR)
- Navg_CR = 0 * HCR + 1 * H2CR
- dNavgCRdH = 10^pKa1_CR * (P_CR - 10^(-pH_cy + pKa1_CR)) / (c0 * P_CR^2)
- dNavgCRdmg = 0
- NH_HCR = 9
- deltaH1o_G1P = -1.7
- deltaHmgo_G1P = -12
- deltaH1_G1P = deltaH1o_G1P + Icorr * (2^2 + 1^2 - 1^2)
- deltaHmg_G1P = deltaHmgo_G1P + Icorr * (2^2 + 2^2 - 0^2)
- pKa1_G1P = 6.09 + IcorrpKa / 1 * (2^2 + 1^2 - 1^2) + TcorrpKa * deltaH1_G1P
- pKamg_G1P = 2.48 + IcorrpKa / 1 * (2^2 + 2^2 - 0^2) + TcorrpKa * deltaHmg_G1P
- P_G1P = 1 + 10^(-pH_cy) * 10^pKa1_G1P + Mg / c0 * 10^pKamg_G1P
- UG1P = 1 / P_G1P
- HG1P = UG1P * 10^(-pH_cy + pKa1_G1P)
- mgG1P = UG1P * Mg / c0 * 10^pKamg_G1P
- Navg_G1P = HG1P
- dNavgG1PdH = 10^pKa1_G1P * (P_G1P - 10^(-pH_cy + pKa1_G1P)) / (c0 * P_G1P^2)
- dNavgG1Pdmg = (-10^(-pH_cy)) / c0 * 10^(pKa1_G1P + pKamg_G1P) / P_G1P^2
- dmgG1Pdmg = (P_G1P * 10^pKamg_G1P / c0 - Mg / c0 * 10^(2 * pKamg_G1P) / c0) / P_G1P^2
- dmgG1PdpH = Mg / c0 * 10^(-pH_cy + pKa1_G1P + pKamg_G1P) * ln(10) / P_G1P^2
- NH_UG1P = 11
- deltaGof_UG1P = -1756.87
- deltaGpof_UG1P = deltaGof_UG1P + NH_UG1P * ln(10) * R * T * pH_cy - IcorrdeltaGpof * (4 - NH_UG1P)
- pKa1_G6P = 6.11
- P_G6P = 1 + 10^(-pH_cy + pKa1_G6P)
- UG6P = 1 / P_G6P
- HG6P = UG6P * 10^(-pH_cy + pKa1_G6P)
- Navg_G6P = HG6P
- dNavgG6PdH = 10^pKa1_G6P * (P_G6P - 10^(-pH_cy + pKa1_G6P)) / (c0 * P_G6P^2)
- dNavgG6Pdmg = 0
- NH_UG6P = 11
- deltaGof_UG6P = -1763.94
- deltaGpof_UG6P = deltaGof_UG6P + NH_UG6P * ln(10) * R * T * pH_cy - IcorrdeltaGpof * (4 - NH_UG6P)
- pKa1_F6P = 5.89
- P_F6P = 1 + 10^(-pH_cy + pKa1_F6P)
- UF6P = 1 / P_F6P
- HF6P = UF6P * 10^(-pH_cy + pKa1_F6P)
- Navg_F6P = HF6P
- dNavgF6PdH = 10^pKa1_F6P * (P_F6P - 10^(-pH_cy + pKa1_F6P)) / (c0 * P_F6P^2)
- dNavgF6Pdmg = 0
- NH_UF6P = 11
- deltaGof_UF6P = -1760.8
- deltaGpof_UF6P = deltaGof_UF6P + NH_UF6P * ln(10) * R * T * pH_cy - IcorrdeltaGpof * (4 - NH_UF6P)
- pKa1_FDP = 6.4
- pKa2_FDP = 5.92
- pKamg_FDP = 2.7
- P_FDP = 1 + 10^(-pH_cy + pKa1_FDP) + 10^((-2) * pH_cy + pKa1_FDP + pKa2_FDP) + Mg / c0 * 10^pKamg_FDP
- UFDP = 1 / P_FDP
- HFDP = UFDP * 10^(-pH_cy + pKa1_FDP)
- H2FDP = UFDP * 10^((-2) * pH_cy + pKa1_FDP + pKa2_FDP)
- mgFDP = UFDP * Mg / c0 * 10^pKamg_FDP
- Navg_FDP = HFDP + 2 * H2FDP
- dNavgFDPdH = (P_FDP * (10^pKa1_FDP + 2 * 10^(-pH_cy + pKa1_FDP + pKa2_FDP)) - (10^(-pH_cy + pKa1_FDP) + 2 * 10^((-2) * pH_cy + pKa1_FDP + pKa2_FDP)) * (10^pKa1_FDP + 2 * 10^(-pH_cy + pKa1_FDP + pKa2_FDP))) / (c0 * P_FDP^2)
- dNavgFDPdmg = (-(10^(-pH_cy + pKa1_FDP) + 2 * 10^((-2) * pH_cy + pKa1_FDP + pKa2_FDP))) * 10^pKamg_FDP / (c0 * P_FDP^2)
- dmgFDPdmg = (P_FDP * 10^pKamg_FDP / c0 - Mg / c0 * 10^(2 * pKamg_FDP) / c0) / P_FDP^2
- dmgFDPdpH = Mg / c0 * 10^pKamg_FDP * (P_FDP * 10^(-pH_cy + pKa1_FDP) * ln(10) - 10^((-2) * pH_cy + pKa1_FDP + pKa2_FDP) * 2 * ln(10)) / P_FDP^2
- NH_UFDP = 10
- deltaGof_UFDP = -2601.4
- deltaGpof_UFDP = deltaGof_UFDP + NH_UFDP * ln(10) * R * T * pH_cy - IcorrdeltaGpof * (16 - NH_UFDP)
- pKa1_GAP = 6.45
- P_GAP = 1 + 10^(-pH_cy + pKa1_GAP)
- UGAP = 1 / P_GAP
- HGAP = UGAP * 10^(-pH_cy + pKa1_GAP)
- Navg_GAP = HGAP
- dNavgGAPdH = 10^pKa1_GAP * (P_GAP - 10^(-pH_cy + pKa1_GAP)) / (c0 * P_GAP^2)
- dNavgGAPdmg = 0
- NH_UGAP = 5
- deltaGof_UGAP = -1288.6
- deltaGpof_UGAP = deltaGof_UGAP + NH_UGAP * ln(10) * R * T * pH_cy - IcorrdeltaGpof * (4 - NH_UGAP)
- pKamg_G3P = 1.63
- deltaH1o_G3P = -3.1
- deltaH1_G3P = deltaH1o_G3P + Icorr * (2^2 + 1^2 - 1^2)
- pKa1_G3P = 6.22 + IcorrpKa / 1 * (2^2 + 1^2 - 1^2) + TcorrpKa * deltaH1_G3P
- P_G3P = 1 + 10^(-pH_cy + pKa1_G3P) + Mg / c0 * 10^pKamg_G3P
- UG3P = 1 / P_G3P
- HG3P = UG3P * 10^(-pH_cy + pKa1_G3P)
- mgG3P = UG3P * Mg / c0 * 10^pKamg_G3P
- Navg_G3P = HG3P
- dNavgG3PdH = 10^pKa1_G3P * (P_G3P - 10^(-pH_cy + pKa1_G3P)) / (c0 * P_G3P^2)
- dNavgG3Pdmg = (-10^(-pH_cy)) / c0 * 10^(pKa1_G3P + pKamg_G3P) / P_G3P^2
- dmgG3Pdmg = (P_G3P * 10^pKamg_G3P / c0 - Mg / c0 * 10^(2 * pKamg_G3P) / c0) / P_G3P^2
- dmgG3PdpH = Mg / c0 * 10^(-pH_cy + pKa1_G3P + pKamg_G3P) * ln(10) / P_G3P^2
- NH_UG3P = 7
- deltaGof_UG3P = -1339.25
- deltaGpof_UG3P = deltaGof_UG3P + NH_UG3P * ln(10) * R * T * pH_cy - IcorrdeltaGpof * (4 - NH_UG3P)
- pKa1_DHAP = 5.9
- pKamg_DHAP = 1.57
- P_DHAP = 1 + 10^(-pH_cy + pKa1_DHAP) + Mg / c0 * 10^pKamg_DHAP
- UDHAP = 1 / P_DHAP
- HDHAP = UDHAP * 10^(-pH_cy + pKa1_DHAP)
- mgDHAP = UDHAP * Mg / c0 * 10^pKamg_DHAP
- Navg_DHAP = HDHAP
- dNavgDHAPdH = 10^pKa1_DHAP * (P_DHAP - 10^(-pH_cy + pKa1_DHAP)) / (c0 * P_DHAP^2)
- dNavgDHAPdmg = (-10^(-pH_cy)) / c0 * 10^(pKa1_DHAP + pKamg_DHAP) / P_DHAP^2
- dmgDHAPdmg = (P_DHAP * 10^pKamg_DHAP / c0 - Mg / c0 * 10^(2 * pKamg_DHAP) / c0) / P_DHAP^2
- dmgDHAPdpH = Mg / c0 * 10^(-pH_cy + pKa1_DHAP + pKamg_DHAP) * ln(10) / P_DHAP^2
- NH_UDHAP = 5
- deltaGof_UDHAP = -1296.26
- deltaGpof_UDHAP = deltaGof_UDHAP + NH_UDHAP * ln(10) * R * T * pH_cy - IcorrdeltaGpof * (4 - NH_UDHAP)
- pKa1_13DPG = 7.5
- P_13DPG = 1 + 10^(-pH_cy + pKa1_13DPG)
- U13DPG = 1 / P_13DPG
- H13DPG = U13DPG * 10^(-pH_cy + pKa1_13DPG)
- Navg_13DPG = H13DPG
- dNavg13DPGdH = 10^pKa1_13DPG * (P_13DPG - 10^(-pH_cy + pKa1_13DPG)) / (c0 * P_13DPG^2)
- dNavg13DPGdmg = 0
- NH_U13DPG = 4
- deltaGof_U13DPG = -2356.14
- deltaGpof_U13DPG = deltaGof_U13DPG + NH_U13DPG * ln(10) * R * T * pH_cy - IcorrdeltaGpof * (16 - NH_U13DPG)
- pKa1_3PG = 6.21
- P_3PG = 1 + 10^(-pH_cy + 6.21)
- U3PG = 1 / P_3PG
- H3PG = U3PG * 10^(-pH_cy + 6.21)
- Navg_3PG = H3PG
- dNavg3PGdH = 10^pKa1_3PG * (P_3PG - 10^(-pH_cy + pKa1_3PG)) / (c0 * P_3PG^2)
- dNavg3PGdmg = 0
- NH_U3PG = 4
- deltaGof_U3PG = -1502.54
- deltaGpof_U3PG = deltaGof_U3PG + NH_U3PG * ln(10) * R * T * pH_cy - IcorrdeltaGpof * (9 - NH_U3PG)
- pKa1_2PG = 7
- pKamg_2PG = 2.45
- pKak_2PG = 1.18
- P_2PG = 1 + 10^(-pH_cy + pKa1_2PG) + Mg / c0 * 10^pKamg_2PG + k / c0 * 10^pKak_2PG
- U2PG = 1 / P_2PG
- H2PG = U2PG * 10^(-pH_cy + pKa1_2PG)
- mg2PG = U2PG * Mg / c0 * 10^pKamg_2PG
- k2PG = U2PG * k / c0 * 10^pKak_2PG
- Navg_2PG = H2PG
- dNavg2PGdH = 10^pKa1_2PG * (P_2PG - 10^(-pH_cy + pKa1_2PG)) / (c0 * P_2PG^2)
- dNavg2PGdmg = (-10^(-pH_cy)) / c0 * 10^(pKa1_2PG + pKamg_2PG) / P_2PG^2
- dmg2PGdmg = (P_2PG * 10^pKamg_2PG / c0 - Mg / c0 * 10^(2 * pKamg_2PG) / c0) / P_2PG^2
- dmg2PGdpH = Mg / c0 * 10^(-pH_cy + pKa1_2PG + pKamg_2PG) * ln(10) / P_2PG^2
- NH_U2PG = 4
- deltaGof_U2PG = -1496.38
- deltaGpof_U2PG = deltaGof_U2PG + NH_U2PG * ln(10) * R * T * pH_cy - IcorrdeltaGpof * (9 - NH_U2PG)
- pKa1_PEP = 6.35
- pKamg_PEP = 2.26
- pKak_PEP = 1.08
- P_PEP = 1 + 10^(pKa1_PEP - pH_cy) + Mg / c0 * 10^pKamg_PEP + k / c0 * 10^pKak_PEP
- UPEP = 1 / P_PEP
- HPEP = UPEP * 10^(pKa1_PEP - pH_cy)
- kPEP = UPEP * k / c0 * 10^pKak_PEP
- mgPEP = UPEP * Mg / c0 * 10^pKamg_PEP
- Navg_PEP = HPEP
- dNavgPEPdH = 10^pKa1_PEP * (P_PEP - 10^(-pH_cy + pKa1_PEP)) / (c0 * P_PEP^2)
- dNavgPEPdmg = (-10^(-pH_cy)) / c0 * 10^(pKa1_PEP + pKamg_PEP) / P_PEP^2
- dmgPEPdmg = (P_PEP * 10^pKamg_PEP / c0 - Mg / c0 * 10^(2 * pKamg_PEP) / c0) / P_PEP^2
- dmgPEPdpH = Mg / c0 * 10^(-pH_cy + pKa1_PEP + pKamg_PEP) * ln(10) / P_PEP^2
- NH_UPEP = 2
- deltaGof_UPEP = -1263.65
- deltaGpof_UPEP = deltaGof_UPEP + NH_UPEP * ln(10) * R * T * pH_cy - IcorrdeltaGpof * (9 - NH_UPEP)
- pKa1_PYR = 2.49
- P_PYR = 1 + 10^(-pH_cy + pKa1_PYR)
- UPYR = 1 / P_PYR
- HPYR = UPYR * 10^(-pH_cy + pKa1_PYR)
- Navg_PYR = HPYR
- dNavgPYRdH = 10^pKa1_PYR * (P_PYR - 10^(-pH_cy + pKa1_PYR)) / (c0 * P_PYR^2)
- dNavgPYRdmg = 0
- NH_UPYR = 3
- deltaGof_UPYR = -472.27
- deltaGpof_UPYR = deltaGof_UPYR + NH_UPYR * ln(10) * R * T * pH_cy - IcorrdeltaGpof * (1 - NH_UPYR)
- pKamg_LAC = 0.98
- deltaH1o_LAC = -0.33
- deltaH1_LAC = deltaH1o_LAC + Icorr * (1^2 + 1^2 - 0^2)
- pKa1_LAC = 3.67 + IcorrpKa / 1 * (1^2 + 1^2 - 0^2) + TcorrpKa * deltaH1_LAC
- P_LAC = 1 + 10^(-pH_cy + pKa1_LAC) + Mg / c0 * 10^pKamg_LAC
- ULAC = 1 / P_LAC
- HLAC = ULAC * 10^(-pH_cy + pKa1_LAC)
- mgLAC = Mg / c0 * 10^pKamg_LAC * ULAC
- Navg_LAC = HLAC
- dNavgLACdH = 10^pKa1_LAC * (P_LAC - 10^(-pH_cy + pKa1_LAC)) / (c0 * P_LAC^2)
- dNavgLACdmg = (-10^(-pH_cy)) / c0 * 10^(pKa1_LAC + pKamg_LAC) / P_LAC^2
- dmgLACdmg = (P_LAC * 10^pKamg_LAC / c0 - Mg / c0 * 10^(2 * pKamg_LAC) / c0) / P_LAC^2